TIMM17A Regulatory Network Contributing to Breast Cancer
A TIMM17A Regulatory Network Contributing to Breast Cancer. Jiajia Cai, et al. Front Genet. 2021;12:658154. PMC8375323, F4

Visual summary of TIMM17A alterations and biological interaction networks in breast carcinoma (cBioPortal). (A) OncoPrint of TIMM17A alterations in BRCA. The OncoPrint provides an overview of genomic alterations in TIMM17A affecting individual samples (columns) in BRCA from the TCGA dataset. The different types of genetic alterations are indicated by unique colors. (B) Network view of the TIMM17A neighborhood in BRCA. TIMM17A is the seed gene (indicated with thick border), and all other genes altered in BRCA are automatically identified Darker red indicates increased alteration frequency in BRCA. The interaction types are derived from the Biological Pathway Ex-change (BioPAX). The red connection indicates proteins are members of the same complex.

Automatic matches of the figure's words to Homo sapiens gene names (unchecked): TIMM17A, GRPEL2, DNAJC19, TIMM17B, TIMM21, TIMM22, ATP5MC1, SLC25A4
